Relations of Homo sapiens DYRK1A in PhosphoSitePlus, through Pathway Commons

DYRK1A changes the state of CCND1 [PMID 10766840, 11751903, 15735756, 16103118, 16153639, 16504004 and 22 more]; MAPT [PMID 8318230, 8506352, 8858002, 8930358, 9062903, 9614189 and 200 more].
DYRK1A controls phosphorylation of AMPH [PMID 16733250, 27251275]; CCND1 [PMID 10766840, 11751903, 15735756, 16103118, 16153639, 16504004 and 22 more]; CCNL2 [PMID 14623875, 16944950, 17081983, 18452278, 18669648, 19276368 and 43 more]; CDKL5 [PMID 20097925, 27840050]; DNM1 [PMID 15287745, 17376771, 23312004]; FOXO1 [PMID 11311120, 11980723, 14664696, 20061393, 20736484, 21983960 and 5 more]; GLI1 [PMID 12138125, 26190112, 26843621, 28562331, 28735864]; LIN52 [PMID 18452278, 19276368, 20058876, 20068231, 21498570, 21983960 and 14 more]; MAPT [PMID 8318230, 8506352, 8858002, 8930358, 9062903, 9614189 and 200 more]; MEF2D [PMID 18669648, 19413330, 19651622, 20071362, 20363803, 21712546 and 22 more]; NFATC1 [PMID 21552520, 21983960, 22424773, 23749302, 24719451, 27251275 and 2 more]; PLK2 [PMID 37387444]; POLR2A [PMID 10364292, 10886368, 10958691, 10995388, 11425311, 12721286 and 70 more]; RCAN1 [PMID 12809556, 16126726, 17081983, 19081932, 19413330, 19651622 and 22 more]; SF3B1 [PMID 16512921, 18669648, 19276368, 19413330, 19690332, 19796173 and 24 more]; SNCA [PMID 10617630, 16959772, 18343814, 22315227, 25657004, 25850435 and 4 more]; SPRY2 [PMID 18678649, 20804972]; TP53 [PMID 1406679, 8327466, 9363941, 9733515, 9843217, 9925639 and 381 more]; TRAF3 [PMID 23186163, 23312004, 23749302, 24275569, 24719451, 25159151 and 3 more].